Reaction: 2-amino-4-hydroxypteridine aminohydrolase
KEGG reaction R02815

## Equation
Pterin + H2O <=> 2,4-Dihydroxypteridine + Ammonia

## Compounds
- H2O (C00001, H2O)
- Ammonia (C00014, NH3)
- Pterin (C00715, C6H5N5O)
- 2,4-Dihydroxypteridine (C03212, C6H4N4O2)

## Substrate-product pairs
- Pterin / 2,4-Dihydroxypteridine (RC00786)

## Enzymes
- pterin deaminase (EC 3.5.4.11)

## Cross-references
- RHEA: 11907
